Relations of Homo sapiens RFK in HumanCyc, through Pathway Commons
These relations were computed from reaction records, so a cited paper may support only one of the underlying steps.

RFK catalyses a step that precedes the step catalysed by BLVRB [PMID 12623014].